Taurine and hypotaurine metabolism - Dolosigranulum pigrum in Dolosigranulum pigrum
Subsystem of iDPM21RW: Model of Dolosigranulum pigrum 83VPs KB5 (BioModels MODEL2012220003), a genome-scale metabolic model of Dolosigranulum pigrum. It holds 4 reactions and 3 genes.

1. Acetate kinase, EC 2.7.2.15, 2.7.2.1
   Acetate + ATP ⇌ Acetyl phosphate + ADP  (cytosol)
   Genes: WP_077862727.1

2. Phosphotransacetylase, EC 2.3.1.8
   Acetyl-CoA + Phosphate ⇌ Acetyl phosphate + Coenzyme A  (cytosol)
   Genes: WP_143333768.1

3. L-alanine dehydrogenase, EC 1.4.1.1
   L-Alanine + H2O + Nicotinamide adenine dinucleotide → H+ + Nicotinamide adenine dinucleotide - reduced + Ammonium + Pyruvate  (cytosol)
   Genes: WP_143333617.1

4. Sulfinoalanine decarboxylase, EC 4.1.1.29, 4.1.1.15
   L-Cysteate → CO2 + Taurine  (cytosol)

Genes: WP_077862727.1, WP_143333617.1, WP_143333768.1